MNXR172118: pterin deaminase

Reaction: 2,4-Dihydroxy-7-carboxypteridine (MNXM1099650) + NH4(+) (MNXM729302) = Pterin-7-carboxylate (MNXM1099651) + H2O (WATER)
Not balanced or not checked.
Compounds:
- 2,4-Dihydroxy-7-carboxypteridine (MNXM1099650; sabiorkM:30032)
- NH4(+) (MNXM729302; chebi:28938), H4N, charge 1, SMILES [H][N+]([H])([H])[H]
- Pterin-7-carboxylate (MNXM1099651; sabiorkM:30033)
- H2O (WATER; mnx:WATER), H2O, charge 0, SMILES [H]O[H]
EC numbers: 3.5.4.11 (pterin deaminase)

The same reaction in each source database:
- SABIO-RK 14222: H2O + Pterin-7-carboxylate = NH3 + 2,4-Dihydroxy-7-carboxypteridine
